Reaction: (R)-glycerate [side 1] = (R)-glycerate [side 2]
Mass and charge balanced. Transport between compartments.
Compounds:
- (R)-glycerate (MNXM1136254; chebi:16659), C3H5O4, charge -1, SMILES O=C([O-])[C@H](O)CO

The same reaction in each source database:
- BiGG: (R)-Glycerate [model boundary] = (R)-Glycerate [extracellular]
- BiGG: (R)-Glycerate [periplasm] = (R)-Glycerate [extracellular]
- BiGG: (R)-Glycerate [extracellular] = (R)-Glycerate [cytosol]
- ModelSEED: Glycerate [inside] = Glycerate [outside]
- ModelSEED: Glycerate [outside] = Glycerate [inside]
- VMH: D-glycerate [cytosol] => D-glycerate [extracellular]

Names: (R)-Glycerate exchange; D-glycerate transport via diffusion (extracellular to periplasm); Transport of D-Glycerate, Diffusion; D-glycerate transport via diffusion; GLYCAtex; Glyceric acid transporter; Transport of D-glycerate; GLYCRt; R_TCP24; R_TCX13; TR_met859_c_m

Source identifiers: BiGG EX_glyc__R_e, BiGG GLYCAtex, BiGG GLYC_Rt, ModelSEED rxn08645, ModelSEED rxn30485, ModelSEED rxn31179, ModelSEED rxn31197, ModelSEED rxn32435, VMH GLYC_Rt
MetaNetX MNXR145093
